BioModels BIOMD0000000901: ChowHall2008 Dynamics of Human Weight Change_ODE_1

Organism: Homo sapiens
Publication: PMID 18369435, doi:10.1371/journal.pcbi.1000045
Annotated as: NCIT:C92648, EFO:0004338

This ODE model is a representation of the two compartment macronutrient partition model that Chow and Hall outlined in their 2008 publication. It is one of three models that they outlined in that publication. The model was constructed by a team of five as part of a Workshop on Modelling conducted at Indian Institute of Technology Madras by the EBI.

Compartments: Body (size 1) BTO:0001489

Species
- Fat Mass: symbol Fat_Mass; initial 50; fixed; NCIT:C158256; NCIT:C81328
- Lean Mass: symbol Lean_Mass; initial 50; fixed; NCIT:C71258; NCIT:C81328
- Body Mass: symbol Body_Mass; initial 100; fixed; NCIT:C81328

Rules and equations
- alpha = rho_F / rho_L * Fat_Mass / 10.4
- p___Ratio = 1 / (1 + alpha)
- Body_Mass = Fat_Mass + Lean_Mass
- Energy_Expenditure_Rate = 0.14 * Lean_Mass + 0.05 * Fat_Mass + 1.55
- Psy = 0.05 * (Fat_Mass - 0.4 * exp(Lean_Mass / 10.4)) / Fat_Mass
- d(Fat_Mass)/dt = ((1 - p___Ratio) * (Intake_Rate - Energy_Expenditure_Rate) - Psy) / rho_F
- d(Lean_Mass)/dt = (p___Ratio * (Intake_Rate - Energy_Expenditure_Rate) + Psy) / rho_L

Parameters
rho_F = 39.5; rho_L = 7.6; Intake_Rate (Intake Rate) = 9.2

Events
- Fat Removal: when time >= 100, set Fat_Mass = Fat_Mass - 10